Type: chemical
Organism: Homo sapiens

Targets:
- [this chemical] down-regulates PI3K (complex) by chemical inhibition. Other
- [this chemical] down-regulates PIK3CA by chemical inhibition. Other
- [this chemical] down-regulates PIK3CB by chemical inhibition. Other
- [this chemical] down-regulates PIK3CD by chemical inhibition. Other
- [this chemical] down-regulates PIK3CG by chemical inhibition. Other

Regulator: ZSTK-474
Identifier: CHEBI:90545